Regulon: nfeR regulon
Organism: Escherichia coli str. K-12 substr. MG1655
Source: Abasy Atlas
Regulator gene: DNA-binding transcriptional repressor NfeR

Repressed targets (2):
- nfeF, NADPH-dependent Fe(3(+))-chelate reductase: strong evidence
- nfeR, DNA-binding transcriptional repressor NfeR: strong evidence
